Reaction: 6-chloro-L-tryptophan (MNXM1100521) + FAD (MNXM1364149) + 2 H2O (WATER) = FADH2 (MNXM1105762) + 3 H(+) (MNXM1) + O2 (MNXM735438) + chloride (MNXM735978) + L-tryptophan (MNXM741553)
Mass and charge balanced.
Compounds:
- 6-chloro-L-tryptophan (MNXM1100521; chebi:139335), C11H11ClN2O2, charge 0, SMILES [NH3+][C@@H](CC1=CNC2=C1C=CC(Cl)=C2)C(=O)[O-]
- FAD (MNXM1364149; chebi:57692), C27H33N9O15P2, charge 0, SMILES CC1=CC2=C(C=C1C)N(C[C@H](O)[C@H](O)[C@H](O)COP(=O)(O)OP(=O)(O)OC[C@H]1O[C@@H](N3C=NC4=C3N=CN=C4N)[C@H](O)[C@@H]1O)C1=NC(=O)NC(=O)C1=N2
- H2O (WATER; mnx:WATER), H2O, charge 0, SMILES [H]O[H]
- FADH2 (MNXM1105762; chebi:58307), C27H33N9O15P2, charge -2, SMILES CC1=CC2=C(C=C1C)N(C[C@H](O)[C@H](O)[C@H](O)COP(=O)([O-])OP(=O)([O-])OC[C@H]1O[C@@H](N3C=NC4=C3N=CN=C4N)[C@H](O)[C@@H]1O)C1=C(N2)C(=O)NC(=O)N1
- H(+) (MNXM1; mnx:PROTON), H, charge 1, SMILES [H+]
- O2 (MNXM735438; chebi:15379), O2, charge 0, SMILES O=O
- chloride (MNXM735978; chebi:17996), Cl, charge -1, SMILES [Cl-]
- L-tryptophan (MNXM741553; chebi:57912), C11H12N2O2, charge 0, SMILES [NH3+][C@@H](CC1=CNC2=C1C=CC=C2)C(=O)[O-]

The same reaction in each source database:
- KEGG: L-Tryptophan + FADH2 + Cl- + Oxygen + H+ <=> 6-Chloro-L-tryptophan + FAD + 2 H2O
- MetaCyc: L-tryptophan + dioxygen + chloride + FADH2 => 6-chloro-L-tryptophan + FAD + 2 H2O
- Rhea: L-tryptophan + FADH2 + chloride + O2 = 6-chloro-L-tryptophan + FAD + 2 H2O
- ModelSEED: O2 + L-Tryptophan + H+ + Cl- + FADH2 = 2 H2O + FAD + 6-chloro-L-tryptophan

Names: L-tryptophan:FADH2 oxidoreductase (6-halogenating); tryptophan 6-halogenase
EC numbers: 1.14.19.59 (tryptophan 6-halogenase)
Source identifiers: KEGG R12032, MetaCyc RXN-19121, Rhea 55900, ModelSEED rxn45898
MetaNetX MNXR192456
